Pathway figure: Anticipatory UPR Activation: A Protective Pathway and Target in Cancer
Paper: Anticipatory UPR Activation: A Protective Pathway and Target in Cancer. David J. Shapiro, et al. Trends Endocrinol Metab. ;27(10):731-741. PMC5035594, F2
Automatic matches of the figure's words to Homo sapiens gene names (unchecked): SRC, EGF, NGF, HGF, BCR

Caption: Activators of PLCγ known to activate the UPR are in bold. * indicates the activating tyrosine kinase has not been identified. #Ecdysone acts with a GPCR to open the IP3R calcium channels, but activation of the UPR arms has not been investigated. Tyrosine kinases that activate PLCγ are expected to activate the anticipatory UPR pathway. Peptide hormone receptors that are membrane tyrosine kinases that activate PLCγ are shown on the left. Src kinase has also been shown to activate PLCγ. Several steroid hormones activate Src kinase and are likely activators of the anticipatory UPR pathway (center). Immunoreceptors, shown on the bottom, working through GPCRs and Src family kinases are not mitogenic hormones and instead activate the UPR to antcipate the increased protein folding load that accompanies antibody production.
